Text mining of the figure suggests these Mus musculus genes: Rasgrp1, ras, Gip

Caption: Schematic comparison of different oncogenic Ras signaling in RasMUT and RasGRP1-overexpressing T-ALL. Left: Leukemic cells with constitutively active Ras display high net levels of active RasGTP and very low nucleotide exchange rates due to the defective GTPase function of Ras. Middle: RasGRP1-overexpressing T-ALL show high levels of flux through the RasGDP/GTP cycle, yet low net levels of RasGTP, presumably due to the high compensatory activity of RasGAP family members. Right: After cytokine activation, RasGRP1-overexpressing T-ALL reveal elevated RasGTP levels and active downstream signaling, primarily through the PI3K-Akt pathway.
Paper: Distinct oncogenic Ras signals characterized by profound differences in flux through the RasGDP/RasGTP cycle. Marsilius Mues, et al. Small GTPases. 2017;8(1):20-25. PMC5331899, F1
Pathway figure: Schematic comparison of different oncogenic Ras signaling in RasMUT and RasGRP1-overexpressing T-ALL
